Thiamine diphosphate biosynthesis in Thermococcus gammatolerans (strain DSM 15229 / JCM 11827 / EJ3)

Class: Cofactor biosynthesis

Member: Phosphomethylpyrimidine synthase, gene thiC (TGAM_1269), UniProt C5A6A9, EC 4.1.99.17
  5-amino-1-(5-phospho-beta-D-ribosyl)imidazole + S-adenosyl-L-methionine = 4-amino-2-methyl-5-(phosphooxymethyl)pyrimidine + CO + 5'-deoxyadenosine + formate + L-methionine + 3 H(+) [RHEA:24840]
  Cofactors: [4Fe-4S] cluster
  Function: Catalyzes the synthesis of the hydroxymethylpyrimidine phosphate (HMP-P) moiety of thiamine from aminoimidazole ribotide (AIR) in a radical S-adenosyl-L-methionine (SAM)-dependent reaction.
  Evidence for the pathway: by sequence model
